Reaction: H2O + 3-beta-D-Glucosido chenodeoxycholic acid <-> beta-D-Glucose + Chenodeoxycholate (SABIO-RK)
MetaNetX Reaction: MNXR130990

Homo sapiens: glucosylceramidase (EC 3.2.1.45), GBA2 (Q9HCG7). Source: Purification and characterization of a microsomal bile acid beta-glucosidase from human liver (PMID 9111029).
  - 3-beta-D-Glucosido chenodeoxycholic acid + H2O => Chenodeoxycholate + beta-D-Glucose; tissue liver; rate law Michaelis-Menten; pH 5, 37 °C; Km(3-beta-D-Glucosido chenodeoxycholic acid) 6.2e-06 ± 1.5e-06 M, concentration(3-beta-D-Glucosido chenodeoxycholic acid) 1.4e-06 to 1e-05 M, kcat/Km(3-beta-D-Glucosido chenodeoxycholic acid) 3.5e+06 M^-1 s^-1, kcat 21.67 s^-1, Vmax 0.0002167 mol s^-1 g^-1